EC 3.4.23.B14: plasmepsin IV (BRENDA) (part 2 of 3)
Ki in Plasmodium falciparum: 0.029 mM for (6-[[(phenylcarbonyl)oxy]methyl]-2,5,6,7-tetrahydro-1H-azepin-4-yl)methyl 4-nitrobenzoate (plasmepsin IV) [Luksch 2008]; 0.0386 mM for (5-[[(phenylcarbonyl)oxy]methyl]-2,3,4,7-tetrahydro-1H-azepin-3-yl)methyl 4-nitrobenzoate (plasmepsin IV) [Luksch 2008]; 0.0434 mM for (5-[[(1H-indol-3-ylacetyl)oxy]methyl]-2,3,4,7-tetrahydro-1H-azepin-3-yl)methyl 4-nitrobenzoate (plasmepsin IV) [Luksch 2008]; 0.0688 mM for [6-([[(4-nitrophenyl)carbonyl]oxy]methyl)-2,5,6,7-tetrahydro-1H-azepin-4-yl]methyl 4-bromobenzoate (plasmepsin IV) [Luksch 2008]; 0.211 mM for 2,3,4,7-tetrahydro-1H-azepine-3,5-diyldimethanediyl dibenzoate (plasmepsin IV) [Luksch 2008]; 0.0000005 mM for N-[(4-[4-[(1-[[(1S,2S)-4-(butylamino)-2-hydroxy-1-(2-methylpropyl)-4-oxobutyl]carbamoyl]-2-methylbutyl)carbamoyl]phenoxy]phenyl)carbonyl]-L-leucyl-N-[4-[(6-methoxyquinolin-8-yl)amino]pentyl]-L-lysinamide (37°C, pH 4.4) [Janka 2008]; 0.00000051 mM for N-[(4-[4-[(1-[[(1S,2S)-4-(butylamino)-2-hydroxy-1-(2-methylpropyl)-4-oxobutyl]carbamoyl]-2-methylbutyl)carbamoyl]phenoxy]phenyl)carbonyl]-L-leucyl-N-[4-[(6-methoxyquinolin-8-yl)amino]pentyl]-L-alaninamide (37°C, pH 4.4) [Janka 2008]; 0.0000052 mM for N-[(1R)-1-[[(1S,2S)-4-[[(1S)-5-amino-1-([4-[(6-methoxyquinolin-8-yl)amino]pentyl]carbamoyl)pentyl]amino]-1-benzyl-2-hydroxy-4-oxobutyl]carbamoyl]-2-methylpropyl]pyridine-2-carboxamide (37°C, pH 4.4) [Janka 2008]; 0.000006 mM for N-[4-[([6-[(1-[[(1S,2S)-4-(butylamino)-2-hydroxy-1-(2-methylpropyl)-4-oxobutyl]carbamoyl]-2-methylbutyl)carbamoyl]naphthalen-2-yl]carbonyl)oxy]butanoyl]-L-leucyl-N-[4-[(6-methoxyquinolin-8-yl)amino]pentyl]-L-lysinamide [Janka 2008]; 0.000017 mM for N-[(4-[4-[(1-[[(1S,2S)-4-(butylamino)-2-hydroxy-1-(2-methylpropyl)-4-oxobutyl]carbamoyl]-2-methylbutyl)carbamoyl]phenoxy]phenyl)carbonyl]-L-alanyl-N-[4-[(6-methoxyquinolin-8-yl)amino]pentyl]-L-lysinamide (37°C, pH 4.4) [Janka 2008]; 0.000019 mM for propyl N-[(4-[4-[(1-[[(1S,2S)-4-(butylamino)-2-hydroxy-1-(2-methylpropyl)-4-oxobutyl]carbamoyl]-2-methylbutyl)carbamoyl]phenoxy]phenyl)carbonyl]-L-leucyl-N6-(tert-butoxycarbonyl)-L-lysinate (37°C, pH 4.4) [Janka 2008]; 0.000021 mM for N-([6-[(1-[[(1S,2S)-4-(butylamino)-2-hydroxy-1-(2-methylpropyl)-4-oxobutyl]carbamoyl]-2-methylbutyl)carbamoyl]naphthalen-2-yl]carbonyl)-L-leucyl-N-[4-[(6-methoxyquinolin-8-yl)amino]pentyl]-L-lysinamide (37°C, pH 4.4) [Janka 2008]; 0.000029 mM for N-[(4-[2-[(1-[[(1S,2S)-4-(butylamino)-2-hydroxy-1-(2-methylpropyl)-4-oxobutyl]carbamoyl]-2-methylbutyl)amino]-2-oxoethyl]phenyl)acetyl]-L-leucyl-N-[4-[(6-methoxyquinolin-8-yl)amino]pentyl]-L-lysinamide (37°C, pH 4.4) [Janka 2008]
Ki in Plasmodium falciparum: 0.000039 mM for N-[(4-[4-[(1-[[(1S,2S)-4-(butylamino)-2-hydroxy-1-(2-methylpropyl)-4-oxobutyl]carbamoyl]-2-methylbutyl)carbamoyl]phenoxy]phenyl)carbonyl]-L-leucine [Janka 2008]; 0.000058 mM for N-[(1S,2S)-4-(butylamino)-2-hydroxy-1-(2-methylpropyl)-4-oxobutyl]-N2-([4-[4-([4-[(6-methoxyquinolin-8-yl)amino]pentyl]carbamoyl)phenoxy]phenyl]carbonyl)isoleucinamide (37°C, pH 4.4) [Janka 2008]; 0.000087 mM for propyl N-[(4-[4-[(1-[[(1S,2S)-4-(butylamino)-2-hydroxy-1-(2-methylpropyl)-4-oxobutyl]carbamoyl]-2-methylbutyl)carbamoyl]phenoxy]phenyl)carbonyl]-L-leucyl-L-lysinate (37°C, pH 4.4) [Janka 2008]; 0.00012 mM for N-[4-[(1-[[(1S,2S)-4-(butylamino)-2-hydroxy-1-(2-methylpropyl)-4-oxobutyl]carbamoyl]-2-methylbutyl)amino]-4-oxobutanoyl]-L-leucyl-N-[4-[(6-methoxyquinolin-8-yl)amino]pentyl]-L-lysinamide (37°C, pH 4.4) [Janka 2008]; 0.00025 mM for N-[(1S,2S)-4-(butylamino)-2-hydroxy-1-(2-methylpropyl)-4-oxobutyl]-N2-[[4-(4-[[(1R)-1-([4-[(6-methoxyquinolin-8-yl)amino]pentyl]carbamoyl)-3-methylbutyl]carbamoyl]phenoxy)phenyl]carbonyl]isoleucinamide (37°C, pH 4.4) [Janka 2008]; 0.00026 mM for N-([6-[(1-[[(1S,2S)-4-(butylamino)-2-hydroxy-1-(2-methylpropyl)-4-oxobutyl]carbamoyl]-2-methylbutyl)carbamoyl]naphthalen-2-yl]carbonyl)-L-leucine (37°C, pH 4.4) [Janka 2008]; 0.00099 mM for (3S,4S)-N-butyl-3-hydroxy-6-methyl-4-([N-[(naphthalen-2-yloxy)acetyl]isoleucyl]amino)heptanamide (37°C, pH 4.4) [Janka 2008]; 0.0033 mM for (2S,2'S)-N,N'-[piperazine-1,4-diylbis[(2R,3S)-3-hydroxy-1-phenylbutane-4,2-diyl]]bis[2-(1,3-dioxo-1,3-dihydro-2H-isoindol-2-yl)-3-methylbutanamide] (at pH 4.5, temperature not specified in the publication) [Singh 2015]; 0.0274 mM for (2S)-N-[(2R,3S)-4-[4-(4-bromobenzyl)piperazin-1-yl]-3-hydroxy-1-phenylbutan-2-yl]-2-(1,3-dioxo-1,3-dihydro-2H-isoindol-2-yl)-3-methylpentanamide (at pH 4.5, temperature not specified in the publication) [Singh 2015]; 0.05 mM for (2S,2'S)-N,N'-[piperazine-1,4-diylbis[(2R,3S)-3-hydroxy-1-phenylbutane-4,2-diyl]]bis[2-(1,3-dioxo-1,3-dihydro-2H-isoindol-2-yl)-3-methylpentanamide] (at pH 4.5, temperature not specified in the publication) [Singh 2015]; 0.05 mM for (2S,2'S)-N,N'-[piperazine-1,4-diylbis[(2R,3S)-3-hydroxy-1-phenylbutane-4,2-diyl]]bis[2-(1,3-dioxo-1,3-dihydro-2H-isoindol-2-yl)-4-methylpentanamide] (at pH 4.5, temperature not specified in the publication) [Singh 2015]
IC50 in Plasmodium falciparum: 0.00074 mM for KNI-727 (IC50: 0.00074 mM) [Nezami 2003]; 0.000001 mM for pepstatin (IC50: about 1 nM) [Andrews 2006]; 0.000375 mM for saquinavir (IC50: 375 nM) [Andrews 2006]; 0.0018 mM for ritonavir (IC50: 1800 nM) [Andrews 2006]; 0.00009 mM for (3S,4S)-pyrrolidine-3,4-diyl bis(naphthalen-1-ylacetate) (pH not specified in the publication, temperature not speficied in the publication) [Luksch 2010]; 0.00018 mM for N-benzyl-2-bromo-N-[[4-([[2-(2,4-dichlorophenyl)ethyl][2-(1,3-dioxo-1,3-dihydro-2H-isoindol-2-yl)ethyl]amino]methyl)pyrrolidin-3-yl]methyl]-4,5-dimethoxybenzamide (pH not specified in the publication, temperature not speficied in the publication) [Luksch 2010]; 0.00035 mM for N-benzyl-2-bromo-N-[[4-([[2-(2,4-dichlorophenyl)ethyl](3-phenylpropyl)amino]methyl)pyrrolidin-3-yl]methyl]-4,5-dimethoxybenzamide (pH not specified in the publication, temperature not speficied in the publication) [Luksch 2010]; 0.0008 mM for (3S,4S)-pyrrolidine-3,4-diyl bis(naphthalen-2-ylacetate) (pH not specified in the publication, temperature not speficied in the publication) [Luksch 2010]; 0.0015 mM for N,N'-(3S,4S)-pyrrolidine-3,4-diylbis(N-benzyl-2-phenylacetamide) (pH not specified in the publication, temperature not speficied in the publication) [Luksch 2010]; 0.0074 mM for (3S,4S)-pyrrolidine-3,4-diyl bis(phenylacetate) (pH not specified in the publication, temperature not speficied in the publication) [Luksch 2010]; 0.0412 mM for (3S,4S)-pyrrolidine-3,4-diyl bis(3,3-dimethylbutanoate) (pH not specified in the publication, temperature not speficied in the publication) [Luksch 2010]; 0.0538 mM for (3S,4S)-pyrrolidine-3,4-diyl dibenzoate (pH not specified in the publication, temperature not speficied in the publication) [Luksch 2010]; 0.134 mM for (3S,4S)-pyrrolidine-3,4-diyl dicyclohexanecarboxylate (pH not specified in the publication, temperature not speficied in the publication) [Luksch 2010]; 0.168 mM for (3S,4S)-pyrrolidine-3,4-diyl bis(3-methylbutanoate) (pH not specified in the publication, temperature not speficied in the publication) [Luksch 2010]; 0.000011 mM for (1R,2R,3R,4S,5R)-5-[(cyclopentylamino)methyl]-N-(naphthalen-2-ylmethyl)-3-[(4-pentylphenyl)sulfonyl]-7-azabicyclo[2.2.1]heptan-2-amine (pH and temperature not specified in the publication) [Huizing 2015]; 0.000018 mM for (1R,2R,3R,4S,5R)-5-[(cyclobutylamino)methyl]-N-(naphthalen-2-ylmethyl)-3-[(4-pentylphenyl)sulfonyl]-7-azabicyclo[2.2.1]heptan-2-amine (pH and temperature not specified in the publication) [Huizing 2015]
IC50 in Plasmodium falciparum: 0.000139 mM for (1R,2R,3R,4S,6R)-6-[(cyclopentylamino)methyl]-N-(naphthalen-2-ylmethyl)-3-[(4-pentylphenyl)sulfonyl]-7-azabicyclo[2.2.1]heptan-2-amine (pH and temperature not specified in the publication) [Huizing 2015]; 0.000228 mM for (1R,2R,3R,4S,6R)-6-[(cyclobutylamino)methyl]-N-(naphthalen-2-ylmethyl)-3-[(4-pentylphenyl)sulfonyl]-7-azabicyclo[2.2.1]heptan-2-amine (pH and temperature not specified in the publication) [Huizing 2015]; 0.0003 mM for N-benzyl-2-bromo-N-[[4-([[3-(2,4-dichlorophenyl)propyl][2-(1,3-dioxo-1,3-dihydro-2H-isoindol-2-yl)ethyl]amino]methyl)pyrrolidin-3-yl]methyl]-4,5-dimethoxybenzamide (pH and temperature not specified in the publication) [Huizing 2015]; 0.00058 mM for N-benzyl-2-bromo-N-[[4-([[3-(2,4-dichlorophenyl)propyl](3-phenylpropyl)amino]methyl)pyrrolidin-3-yl]methyl]-4,5-dimethoxybenzamide (pH and temperature not specified in the publication) [Huizing 2015]; 0.0013 mM for (3S,4S)-pyrrolidine-3,4-diyl bis(naphthalen-1-ylacetate) (pH and temperature not specified in the publication) [Huizing 2015]; 0.0025 mM for N,N'-(3S,4S)-pyrrolidine-3,4-diylbis(N-benzyl-2-phenylacetamide) (pH and temperature not specified in the publication) [Huizing 2015]; 0.005 mM for 1-[6-chloro-3-(3,4-dichlorophenyl)naphthalen-1-yl]-2-(dibutylamino)ethanol (pH and temperature not specified in the publication) [Huizing 2015]; 0.009 mM for 2-[bis(4-methylpentyl)amino]-1-(1,2,3,4-tetrahydrophenanthren-9-yl)ethanol (pH and temperature not specified in the publication) [Huizing 2015]; 0.0094 mM for (5-[[(4-bromobenzoyl)oxy]methyl]-2,3,4,7-tetrahydro-1H-azepin-3-yl)methyl 4-aminobenzoate (pH and temperature not specified in the publication) [Huizing 2015]; 0.01 mM for (1R,4S)-6-[3-[(6-chloro-1,3-benzothiazol-2-yl)sulfanyl]propyl]-7-(naphthalen-1-ylmethoxy)-1,2,3,4-tetrahydro-1,4-epiminonaphthalene (pH and temperature not specified in the publication) [Huizing 2015]; 0.0118 mM for [5-[(benzoyloxy)methyl]-2,3,4,7-tetrahydro-1H-azepin-3-yl]methyl 4-aminobenzoate (pH and temperature not specified in the publication) [Huizing 2015]; 0.015 mM for (1R,4S)-6-[2-[(6-chloro-1,3-benzothiazol-2-yl)sulfanyl]ethoxy]-7-[2-(naphthalen-1-yl)ethoxy]-1,2,3,4-tetrahydro-1,4-epiminonaphthalene (pH and temperature not specified in the publication) [Huizing 2015]; 0.017 mM for (1R,4S)-6-[2-[(6-chloro-1,3-benzothiazol-2-yl)sulfanyl]ethoxy]-7-(naphthalen-1-ylmethoxy)-1,2,3,4-tetrahydro-1,4-epiminonaphthalene (pH and temperature not specified in the publication) [Huizing 2015]
IC50 in Plasmodium falciparum: 0.021 mM for 2-(dihexylamino)-1-(1,2,3,4-tetrahydrophenanthren-9-yl)ethanol (pH and temperature not specified in the publication) [Huizing 2015]; 0.033 mM for (1R,4S)-6-[3-(1,3-benzothiazol-2-ylsulfanyl)propyl]-7-(naphthalen-1-ylmethoxy)-1,2,3,4-tetrahydro-1,4-epiminonaphthalene (pH and temperature not specified in the publication) [Huizing 2015]; 0.039 mM for 2-([2-[4-([[(1S,2S,3R,4R)-3-(naphthalen-2-ylmethoxy)-7-azabicyclo[2.2.1]hept-2-yl]oxy]methyl)phenoxy]ethyl]sulfanyl)-1,3-benzothiazole (pH and temperature not specified in the publication) [Huizing 2015]; 0.05 mM for (1R,4S)-6-[2-[(6-chloro-1,3-benzothiazol-2-yl)sulfanyl]ethoxy]-7-(naphthalen-2-ylmethoxy)-1,2,3,4-tetrahydro-1,4-epiminonaphthalene (pH and temperature not specified in the publication) [Huizing 2015]; 0.057 mM for N-[[(1S)-3,3-difluoro-4,4-dihydroxycyclohexyl]methyl]-N-(4-pentylphenyl)naphthalene-2-carboxamide (pH and temperature not specified in the publication) [Huizing 2015]; 0.06 mM for (1R,4S)-6-[2-(1,3-benzothiazol-2-ylsulfanyl)ethoxy]-7-[2-(naphthalen-1-yl)ethoxy]-1,2,3,4-tetrahydro-1,4-epiminonaphthalene (pH and temperature not specified in the publication) [Huizing 2015]; 0.07 mM for (1R,4S)-6-[2-(1,3-benzothiazol-2-ylsulfanyl)ethoxy]-7-(naphthalen-1-ylmethoxy)-1,2,3,4-tetrahydro-1,4-epiminonaphthalene (pH and temperature not specified in the publication) [Huizing 2015]; 0.073 mM for (1S)-3,3-difluoro-4,4-dihydroxy-N-(naphthalen-2-ylmethyl)-N-(4-pentylphenyl)cyclohexanecarboxamide (pH and temperature not specified in the publication) [Huizing 2015]; 0.085 mM for (1R,4S)-6-[2-(1,3-benzothiazol-2-ylsulfanyl)ethoxy]-7-(naphthalen-2-ylmethoxy)-1,2,3,4-tetrahydro-1,4-epiminonaphthalene (pH and temperature not specified in the publication) [Huizing 2015]; 0.0884 mM for (3S,4S)-pyrrolidine-3,4-diyl dibenzoate (pH and temperature not specified in the publication) [Huizing 2015]; 0.00116 mM for tert-butyl [(2R,3S)-4-(1,4'-bipiperidin-1'-yl)-3-hydroxy-1-phenylbutan-2-yl]carbamate (at pH 4.5, temperature not specified in the publication) [Singh 2015]; 0.00125 mM for (2S)-N-[(2R,3S)-4-[4-(4-bromobenzyl)piperazin-1-yl]-3-hydroxy-1-phenylbutan-2-yl]-2-(1,3-dioxo-1,3-dihydro-2H-isoindol-2-yl)-3-methylbutanamide (at pH 4.5, temperature not specified in the publication) [Singh 2015]; 0.0013 mM for (2S,2'S)-N,N'-[piperazine-1,4-diylbis[(2R,3S)-3-hydroxy-1-phenylbutane-4,2-diyl]]bis[2-(1,3-dioxo-1,3-dihydro-2H-isoindol-2-yl)-3-phenylpropanamide] (at pH 4.5, temperature not specified in the publication) [Singh 2015]
IC50 in Plasmodium falciparum: 0.00133 mM for (2S)-2-(1,3-dioxo-1,3-dihydro-2H-isoindol-2-yl)-N-[(2R,3S)-4-[4-(4-fluorobenzyl)piperazin-1-yl]-3-hydroxy-1-phenylbutan-2-yl]-3-phenylpropanamide (at pH 4.5, temperature not specified in the publication) [Singh 2015]; 0.00213 mM for (2S)-2-(1,3-dioxo-1,3-dihydro-2H-isoindol-2-yl)-N-[(2R,3S)-4-(4-ethylpiperazin-1-yl)-3-hydroxy-1-phenylbutan-2-yl]-4-methylpentanamide (at pH 4.5, temperature not specified in the publication) [Singh 2015]; 0.00256 mM for tert-butyl [(2R,3S)-4-[4-(4-fluorobenzyl)piperazin-1-yl]-3-hydroxy-1-phenylbutan-2-yl]carbamate (at pH 4.5, temperature not specified in the publication) [Singh 2015]; 0.00296 mM for (2S)-2-(1,3-dioxo-1,3-dihydro-2H-isoindol-2-yl)-N-[(2R,3S)-4-(4-ethylpiperazin-1-yl)-3-hydroxy-1-phenylbutan-2-yl]-3-phenylpropanamide (at pH 4.5, temperature not specified in the publication) [Singh 2015]; 0.00311 mM for di-tert-butyl [piperazine-1,4-diylbis[(2R,3S)-3-hydroxy-1-phenylbutane-4,2-diyl]]biscarbamate (at pH 4.5, temperature not specified in the publication) [Singh 2015]; 0.00314 mM for (2S)-N-[(2R,3S)-4-[4-(4-bromobenzyl)piperazin-1-yl]-3-hydroxy-1-phenylbutan-2-yl]-2-(1,3-dioxo-1,3-dihydro-2H-isoindol-2-yl)-3-phenylpropanamide (at pH 4.5, temperature not specified in the publication) [Singh 2015]; 0.00324 mM for (2S,2'S)-N,N'-[piperazine-1,4-diylbis[(2R,3S)-3-hydroxy-1-phenylbutane-4,2-diyl]]bis[2-(1,3-dioxo-1,3-dihydro-2H-isoindol-2-yl)-3-methylpentanamide] (at pH 4.5, temperature not specified in the publication) [Singh 2015]; 0.00328 mM for (2S)-N-[(2R,3S)-4-[4-(4-bromobenzyl)piperazin-1-yl]-3-hydroxy-1-phenylbutan-2-yl]-2-(1,3-dioxo-1,3-dihydro-2H-isoindol-2-yl)-3-methylpentanamide (at pH 4.5, temperature not specified in the publication) [Singh 2015]; 0.00336 mM for (2S)-2-(1,3-dioxo-1,3-dihydro-2H-isoindol-2-yl)-N-[(2R,3S)-4-[4-(4-fluorobenzyl)piperazin-1-yl]-3-hydroxy-1-phenylbutan-2-yl]-3-methylpentanamide (at pH 4.5, temperature not specified in the publication) [Singh 2015]; 0.00341 mM for (2S)-2-(1,3-dioxo-1,3-dihydro-2H-isoindol-2-yl)-N-[(2R,3S)-3-hydroxy-4-(4-methylpiperazin-1-yl)-1-phenylbutan-2-yl]-3-phenylpropanamide (at pH 4.5, temperature not specified in the publication) [Singh 2015]; 0.0038 mM for (2S)-2-(1,3-dioxo-1,3-dihydro-2H-isoindol-2-yl)-N-[(2R,3S)-4-(4-ethylpiperazin-1-yl)-3-hydroxy-1-phenylbutan-2-yl]-3-methylbutanamide (at pH 4.5, temperature not specified in the publication) [Singh 2015]; 0.00437 mM for (2S)-2-(1,3-dioxo-1,3-dihydro-2H-isoindol-2-yl)-N-[(2R,3S)-4-(4-ethylpiperazin-1-yl)-3-hydroxy-1-phenylbutan-2-yl]-3-methylpentanamide (at pH 4.5, temperature not specified in the publication) [Singh 2015]
IC50 in Plasmodium falciparum: 0.00458 mM for (2S)-2-(1,3-dioxo-1,3-dihydro-2H-isoindol-2-yl)-N-[(2R,3S)-3-hydroxy-4-(4-methylpiperazin-1-yl)-1-phenylbutan-2-yl]-3-methylbutanamide (at pH 4.5, temperature not specified in the publication) [Singh 2015]; 0.00459 mM for (2S)-2-(1,3-dioxo-1,3-dihydro-2H-isoindol-2-yl)-N-[(2R,3S)-4-[4-(4-fluorobenzyl)piperazin-1-yl]-3-hydroxy-1-phenylbutan-2-yl]-3-methylbutanamide (at pH 4.5, temperature not specified in the publication) [Singh 2015]; 0.00461 mM for (2S)-2-(1,3-dioxo-1,3-dihydro-2H-isoindol-2-yl)-N-[(2R,3S)-3-hydroxy-4-(4-methylpiperazin-1-yl)-1-phenylbutan-2-yl]-4-methylpentanamide (at pH 4.5, temperature not specified in the publication) [Singh 2015]; 0.0049 mM for tert-butyl [(2R,3S)-4-[4-(4-bromobenzyl)piperazin-1-yl]-3-hydroxy-1-phenylbutan-2-yl]carbamate (at pH 4.5, temperature not specified in the publication) [Singh 2015]; 0.00512 mM for (2S,2'S)-N,N'-[piperazine-1,4-diylbis[(2R,3S)-3-hydroxy-1-phenylbutane-4,2-diyl]]bis[2-(1,3-dioxo-1,3-dihydro-2H-isoindol-2-yl)-4-methylpentanamide] (at pH 4.5, temperature not specified in the publication) [Singh 2015]; 0.00527 mM for (2S)-2-(1,3-dioxo-1,3-dihydro-2H-isoindol-2-yl)-N-[(2R,3S)-4-[4-(4-fluorobenzyl)piperazin-1-yl]-3-hydroxy-1-phenylbutan-2-yl]-4-methylpentanamide (at pH 4.5, temperature not specified in the publication) [Singh 2015]; 0.0054 mM for tert-butyl [(2R,3S)-4-(4-ethylpiperazin-1-yl)-3-hydroxy-1-phenylbutan-2-yl]carbamate (at pH 4.5, temperature not specified in the publication) [Singh 2015]; 0.00633 mM for (2S)-2-(1,3-dioxo-1,3-dihydro-2H-isoindol-2-yl)-N-[(2R,3S)-3-hydroxy-4-(4-methylpiperazin-1-yl)-1-phenylbutan-2-yl]-3-methylpentanamide (at pH 4.5, temperature not specified in the publication) [Singh 2015]; 0.00696 mM for (2S)-N-[(2R,3S)-4-[4-(4-bromobenzyl)piperazin-1-yl]-3-hydroxy-1-phenylbutan-2-yl]-2-(1,3-dioxo-1,3-dihydro-2H-isoindol-2-yl)-4-methylpentanamide (at pH 4.5, temperature not specified in the publication) [Singh 2015]; 0.00728 mM for (2S,2'S)-N,N'-[piperazine-1,4-diylbis[(2R,3S)-3-hydroxy-1-phenylbutane-4,2-diyl]]bis[2-(1,3-dioxo-1,3-dihydro-2H-isoindol-2-yl)-3-methylbutanamide] (at pH 4.5, temperature not specified in the publication) [Singh 2015]; 0.00854 mM for (2S)-N-[(2R,3S)-4-(1,4'-bipiperidin-1'-yl)-3-hydroxy-1-phenylbutan-2-yl]-2-(1,3-dioxo-1,3-dihydro-2H-isoindol-2-yl)-3-phenylpropanamide (at pH 4.5, temperature not specified in the publication) [Singh 2015]
KM in Plasmodium falciparum: 0.011 mM for KEFVFF(NO2)ALK (pH 4.7, 37°C) [Wyatt 2002]; 0.02 mM for KEFNFF(NO2)ALK (pH 4.7, 37°C) [Wyatt 2002]; 0.035 mM for KEFAFF(NO2)ALK (pH 4.7, 37°C) [Wyatt 2002]; 0.036 mM for KPIEFZRL (pH 4.7, 37°C) [Wyatt 2002]
kcat in Plasmodium falciparum: 5 s-1 for KPIEFZRL (pH 4.7, 37°C) [Wyatt 2002]; 6 s-1 for KEFVFF(NO2)ALK (pH 4.7, 37°C) [Wyatt 2002]; 13 s-1 for KEFAFF(NO2)ALK (pH 4.7, 37°C) [Wyatt 2002]; 20 s-1 for KEFNFF(NO2)ALK (pH 4.7, 37°C) [Wyatt 2002]
Function in Plasmodium falciparum: physiological function (the enzyme is involved in host hemoglobin degradation) [Luksch 2010]
Localisation in Plasmodium falciparum: vacuole (digestive vacuole) [Wyatt 2002]; vacuole food vacuole [Dame 2003]; vacuole [Kim 2006, Luksch 2008, Janka 2008, Mishra 2018]; vacuole (food vacuole) [Liu 2005]
Post-translational modification in Plasmodium falciparum: proteolytic modification (incubation of the 44000 Da proplasmepsin IV at pH 4.7 results in its conversion to a protein of 38000 Da. Autoactivation site in proplasmepsin IV -KESFKF-/-F-/-KSGYAQ-) [Wyatt 2002]; proteolytic modification (processing of plasmepsin II and plasmepsin IV occurs via an intra- and inter-molecular autocatalytic event as well as via a transcatalytic event between them) [Kim 2006]; proteolytic modification (maturation of PSM4 is efficient after 5 min at pH 4.5 and 37°C, PSM4 is partly cleaved after Phe109, Phe110, or Phe81 leading to proteins of 38218 Da, 38071 Da, and 41508 Da, respectively, cleavage is not terminated after 7 h) [Marcoux 2010]
Subunits in Plasmodium falciparum: PSM4 is unusable for structural studies by hydrogen/deuterium exchange coupled to mass spectrometry, DXMS, since the method requires the use of proteases working at acidic pH and low temperatures [Marcoux 2010]
pH optimum in Plasmodium falciparum: 4.5 (assay at) [Marcoux 2010]
pH range in Plasmodium falciparum: PSM4 is inactive at pH 2.2 [Marcoux 2010]
Temperature optimum in Plasmodium falciparum: 37 °C (assay at) [Marcoux 2010]
Temperature range in Plasmodium falciparum: PSM4 is inactive at 0 °C [Marcoux 2010]
Crystal structure in Plasmodium falciparum: hanging-drop vapor-diffusion method, crystals of PmPM4 in complex with the small-molecule inhibitor AG1776. The crystals are orthorhombic, with space group P2(1)2(1)2 and unit-cell parameters a = 95.88 A, b = 112.58 A, c = 90.40 A, two molecules per asymmetric unit [Madabushi 2005]; truncated proplasmepsin IV, sitting drop vapor diffusion method, using 100 mM sodium citrate pH 4.7, 25% (w/v) PEG 3350, 200 mM ammonium acetate [Recacha 2016]
Cloning in Plasmodium falciparum: expression in Escherichia coli [Wyatt 2002]; expressed in Escherichia coli BL21(DE3) cells [Recacha 2016]
Application in Plasmodium falciparum: medicine (plasmepsin IV appears to be a potential target for the development of new antiparasitic drugs. Plasmepsin I, II and IV might act in concert. While this might suggest that inhibition of individual enzymes might be insufficient to kill the parasite, the broad similarities between the plasmepsins may permit the development of compunds able to inhibit all three enzymes to produce a drug capable of imposing a multiple blockade on the pathway of haemoglobin digestion) [Wyatt 2002]; analysis (PSM4 is unusable for structural studies by hydrogen/deuterium exchange coupled to mass spectrometry, DXMS, since the method requires the use of proteases working at acidic pH and low temperatures, in contrast to PSM2, EC 3.4.23.39) [Marcoux 2010]
Names used in Plasmodium falciparum: plasmepsin 4 [Madabushi 2005, Janka 2008, Marcoux 2010, Singh 2015]; PmPM4 [Madabushi 2005]; PM-IV [Andrews 2006]; Plm IV [Gutierrez-de-Teran 2006, Ersmark 2006, Luksch 2008, Luksch 2010, Huizing 2015, Singh 2015]; PM IV [Kim 2006, Recacha 2016]; PfPM4 [Janka 2008]; PSM4 [Marcoux 2010]; pPM IV (zymogen) [Recacha 2016]; proplasmepsin IV (zymogen) [Recacha 2016]; PMIV [Mishra 2018]

Protein in Plasmodium malariae: studied in [Clemente 2006, Janka 2008]; PmlGA01_130044400 (O60990) [Silva 2011]
Inhibitors (-) in Plasmodium malariae: (4R)-3-[(2S,3S)-2-hydroxy-3-[[(3-hydroxy-2-methylphenyl)carbonyl]amino]-4-phenylbutanoyl]-5,5-dimethyl-N-(2-methylbenzyl)-1,3-thiazolidine-4-carboxamide [Clemente 2006]; (4R)-N-tert-butyl-3-[(2S,3S)-2-hydroxy-3-[[(3-hydroxy-2-methylphenyl)carbonyl]amino]-4-phenylbutanoyl]-5,5-dimethyl-1,3-thiazolidine-4-carboxamide [Clemente 2006]; N-[(1S,2S)-1-benzyl-3-[(4R)-4-(tert-butylcarbamoyl)-5,5-dimethyl-1,3-thiazolidin-3-yl]-2-hydroxy-3-oxopropyl]-N2-[(cyclohexa-1,3-dien-1-yloxy)acetyl]-L-valinamide [Clemente 2006]; N-[(1S,2S)-1-benzyl-3-[(4R)-4-(tert-butylcarbamoyl)-5,5-dimethyl-1,3-thiazolidin-3-yl]-2-hydroxy-3-oxopropyl]-N2-[(isoquinolin-5-yloxy)acetyl]-L-valinamide [Clemente 2006]; N1-[(1S,2S)-1-benzyl-3-[(4R)-4-(tert-butylcarbamoyl)-5,5-dimethyl-1,3-thiazolidin-3-yl]-2-hydroxy-3-oxopropyl]-N2-[(isoquinolin-5-yloxy)acetyl]-L-aspartamide [Clemente 2006]; (3S,4S)-N-butyl-3-hydroxy-6-methyl-4-([N-[(naphthalen-2-yloxy)acetyl]isoleucyl]amino)heptanamide [Janka 2008]; N-([6-[(1-[[(1S,2S)-4-(butylamino)-2-hydroxy-1-(2-methylpropyl)-4-oxobutyl]carbamoyl]-2-methylbutyl)carbamoyl]naphthalen-2-yl]carbonyl)-L-leucine [Janka 2008]; N-([6-[(1-[[(1S,2S)-4-(butylamino)-2-hydroxy-1-(2-methylpropyl)-4-oxobutyl]carbamoyl]-2-methylbutyl)carbamoyl]naphthalen-2-yl]carbonyl)-L-leucyl-N-[4-[(6-methoxyquinolin-8-yl)amino]pentyl]-L-lysinamide [Janka 2008]; N-[(1R)-1-[[(1S,2S)-4-[[(1S)-5-amino-1-([4-[(6-methoxyquinolin-8-yl)amino]pentyl]carbamoyl)pentyl]amino]-1-benzyl-2-hydroxy-4-oxobutyl]carbamoyl]-2-methylpropyl]pyridine-2-carboxamide [Janka 2008]; N-[(1S,2S)-4-(butylamino)-2-hydroxy-1-(2-methylpropyl)-4-oxobutyl]-N2-([4-[4-([4-[(6-methoxyquinolin-8-yl)amino]pentyl]carbamoyl)phenoxy]phenyl]carbonyl)isoleucinamide [Janka 2008]; N-[(1S,2S)-4-(butylamino)-2-hydroxy-1-(2-methylpropyl)-4-oxobutyl]-N2-[[4-(4-[[(1R)-1-([4-[(6-methoxyquinolin-8-yl)amino]pentyl]carbamoyl)-3-methylbutyl]carbamoyl]phenoxy)phenyl]carbonyl]isoleucinamide [Janka 2008]; N-[(4-[2-[(1-[[(1S,2S)-4-(butylamino)-2-hydroxy-1-(2-methylpropyl)-4-oxobutyl]carbamoyl]-2-methylbutyl)amino]-2-oxoethyl]phenyl)acetyl]-L-leucyl-N-[4-[(6-methoxyquinolin-8-yl)amino]pentyl]-L-lysinamide [Janka 2008]; N-[(4-[4-[(1-[[(1S,2S)-4-(butylamino)-2-hydroxy-1-(2-methylpropyl)-4-oxobutyl]carbamoyl]-2-methylbutyl)carbamoyl]phenoxy]phenyl)carbonyl]-L-alanyl-N-[4-[(6-methoxyquinolin-8-yl)amino]pentyl]-L-lysinamide [Janka 2008]; N-[(4-[4-[(1-[[(1S,2S)-4-(butylamino)-2-hydroxy-1-(2-methylpropyl)-4-oxobutyl]carbamoyl]-2-methylbutyl)carbamoyl]phenoxy]phenyl)carbonyl]-L-leucine [Janka 2008]
Inhibitors (-) in Plasmodium malariae: N-[(4-[4-[(1-[[(1S,2S)-4-(butylamino)-2-hydroxy-1-(2-methylpropyl)-4-oxobutyl]carbamoyl]-2-methylbutyl)carbamoyl]phenoxy]phenyl)carbonyl]-L-leucyl-N-[4-[(6-methoxyquinolin-8-yl)amino]pentyl]-L-alaninamide [Janka 2008]; N-[(4-[4-[(1-[[(1S,2S)-4-(butylamino)-2-hydroxy-1-(2-methylpropyl)-4-oxobutyl]carbamoyl]-2-methylbutyl)carbamoyl]phenoxy]phenyl)carbonyl]-L-leucyl-N-[4-[(6-methoxyquinolin-8-yl)amino]pentyl]-L-lysinamide [Janka 2008]; N-[4-[(1-[[(1S,2S)-4-(butylamino)-2-hydroxy-1-(2-methylpropyl)-4-oxobutyl]carbamoyl]-2-methylbutyl)amino]-4-oxobutanoyl]-L-leucyl-N-[4-[(6-methoxyquinolin-8-yl)amino]pentyl]-L-lysinamide [Janka 2008]; N-[4-[([6-[(1-[[(1S,2S)-4-(butylamino)-2-hydroxy-1-(2-methylpropyl)-4-oxobutyl]carbamoyl]-2-methylbutyl)carbamoyl]naphthalen-2-yl]carbonyl)oxy]butanoyl]-L-leucyl-N-[4-[(6-methoxyquinolin-8-yl)amino]pentyl]-L-lysinamide [Janka 2008]; propyl N-[(4-[4-[(1-[[(1S,2S)-4-(butylamino)-2-hydroxy-1-(2-methylpropyl)-4-oxobutyl]carbamoyl]-2-methylbutyl)carbamoyl]phenoxy]phenyl)carbonyl]-L-leucyl-L-lysinate [Janka 2008]; propyl N-[(4-[4-[(1-[[(1S,2S)-4-(butylamino)-2-hydroxy-1-(2-methylpropyl)-4-oxobutyl]carbamoyl]-2-methylbutyl)carbamoyl]phenoxy]phenyl)carbonyl]-L-leucyl-N6-(tert-butoxycarbonyl)-L-lysinate [Janka 2008]
Ki in Plasmodium malariae: 0.000025 mM for N-[(1S,2S)-1-benzyl-3-[(4R)-4-(tert-butylcarbamoyl)-5,5-dimethyl-1,3-thiazolidin-3-yl]-2-hydroxy-3-oxopropyl]-N2-[(isoquinolin-5-yloxy)acetyl]-L-valinamide [Clemente 2006]; 0.00011 mM for (4R)-3-[(2S,3S)-2-hydroxy-3-[[(3-hydroxy-2-methylphenyl)carbonyl]amino]-4-phenylbutanoyl]-5,5-dimethyl-N-(2-methylbenzyl)-1,3-thiazolidine-4-carboxamide [Clemente 2006]; 0.00016 mM for N-[(1S,2S)-1-benzyl-3-[(4R)-4-(tert-butylcarbamoyl)-5,5-dimethyl-1,3-thiazolidin-3-yl]-2-hydroxy-3-oxopropyl]-N2-[(cyclohexa-1,3-dien-1-yloxy)acetyl]-L-valinamide [Clemente 2006]; 0.003 mM for N-[(1S,2S)-1-benzyl-3-[(4R)-4-(tert-butylcarbamoyl)-5,5-dimethyl-1,3-thiazolidin-3-yl]-2-hydroxy-3-oxopropyl]-N2-[(isoquinolin-5-yloxy)acetyl]-L-valinamide [Clemente 2006]; 0.003 mM for (4R)-N-tert-butyl-3-[(2S,3S)-2-hydroxy-3-[[(3-hydroxy-2-methylphenyl)carbonyl]amino]-4-phenylbutanoyl]-5,5-dimethyl-1,3-thiazolidine-4-carboxamide [Clemente 2006]; 0.0071 mM for N1-[(1S,2S)-1-benzyl-3-[(4R)-4-(tert-butylcarbamoyl)-5,5-dimethyl-1,3-thiazolidin-3-yl]-2-hydroxy-3-oxopropyl]-N2-[(isoquinolin-5-yloxy)acetyl]-L-aspartamide [Clemente 2006]; 0.00000009 mM for N-[(4-[4-[(1-[[(1S,2S)-4-(butylamino)-2-hydroxy-1-(2-methylpropyl)-4-oxobutyl]carbamoyl]-2-methylbutyl)carbamoyl]phenoxy]phenyl)carbonyl]-L-alanyl-N-[4-[(6-methoxyquinolin-8-yl)amino]pentyl]-L-lysinamide (37°C, pH 4.4) [Janka 2008]; 0.00000014 mM for N-[4-[([6-[(1-[[(1S,2S)-4-(butylamino)-2-hydroxy-1-(2-methylpropyl)-4-oxobutyl]carbamoyl]-2-methylbutyl)carbamoyl]naphthalen-2-yl]carbonyl)oxy]butanoyl]-L-leucyl-N-[4-[(6-methoxyquinolin-8-yl)amino]pentyl]-L-lysinamide [Janka 2008]; 0.0000003 mM for N-[(1S,2S)-4-(butylamino)-2-hydroxy-1-(2-methylpropyl)-4-oxobutyl]-N2-[[4-(4-[[(1R)-1-([4-[(6-methoxyquinolin-8-yl)amino]pentyl]carbamoyl)-3-methylbutyl]carbamoyl]phenoxy)phenyl]carbonyl]isoleucinamide (37°C, pH 4.4) [Janka 2008]; 0.0000005 mM for N-[(4-[2-[(1-[[(1S,2S)-4-(butylamino)-2-hydroxy-1-(2-methylpropyl)-4-oxobutyl]carbamoyl]-2-methylbutyl)amino]-2-oxoethyl]phenyl)acetyl]-L-leucyl-N-[4-[(6-methoxyquinolin-8-yl)amino]pentyl]-L-lysinamide (37°C, pH 4.4) [Janka 2008]; 0.00000051 mM for N-[(4-[4-[(1-[[(1S,2S)-4-(butylamino)-2-hydroxy-1-(2-methylpropyl)-4-oxobutyl]carbamoyl]-2-methylbutyl)carbamoyl]phenoxy]phenyl)carbonyl]-L-leucyl-N-[4-[(6-methoxyquinolin-8-yl)amino]pentyl]-L-alaninamide (37°C, pH 4.4) [Janka 2008]; 0.0000006 mM for N-([6-[(1-[[(1S,2S)-4-(butylamino)-2-hydroxy-1-(2-methylpropyl)-4-oxobutyl]carbamoyl]-2-methylbutyl)carbamoyl]naphthalen-2-yl]carbonyl)-L-leucyl-N-[4-[(6-methoxyquinolin-8-yl)amino]pentyl]-L-lysinamide (37°C, pH 4.4) [Janka 2008]
Ki in Plasmodium malariae: 0.0000012 mM for N-[(4-[4-[(1-[[(1S,2S)-4-(butylamino)-2-hydroxy-1-(2-methylpropyl)-4-oxobutyl]carbamoyl]-2-methylbutyl)carbamoyl]phenoxy]phenyl)carbonyl]-L-leucyl-N-[4-[(6-methoxyquinolin-8-yl)amino]pentyl]-L-lysinamide (37°C, pH 4.4) [Janka 2008]; 0.0000014 mM for propyl N-[(4-[4-[(1-[[(1S,2S)-4-(butylamino)-2-hydroxy-1-(2-methylpropyl)-4-oxobutyl]carbamoyl]-2-methylbutyl)carbamoyl]phenoxy]phenyl)carbonyl]-L-leucyl-N6-(tert-butoxycarbonyl)-L-lysinate (37°C, pH 4.4) [Janka 2008]; 0.0000014 mM for N-([6-[(1-[[(1S,2S)-4-(butylamino)-2-hydroxy-1-(2-methylpropyl)-4-oxobutyl]carbamoyl]-2-methylbutyl)carbamoyl]naphthalen-2-yl]carbonyl)-L-leucine (37°C, pH 4.4) [Janka 2008]; 0.0000015 mM for propyl N-[(4-[4-[(1-[[(1S,2S)-4-(butylamino)-2-hydroxy-1-(2-methylpropyl)-4-oxobutyl]carbamoyl]-2-methylbutyl)carbamoyl]phenoxy]phenyl)carbonyl]-L-leucyl-L-lysinate (37°C, pH 4.4) [Janka 2008]; 0.0000021 mM for N-[4-[(1-[[(1S,2S)-4-(butylamino)-2-hydroxy-1-(2-methylpropyl)-4-oxobutyl]carbamoyl]-2-methylbutyl)amino]-4-oxobutanoyl]-L-leucyl-N-[4-[(6-methoxyquinolin-8-yl)amino]pentyl]-L-lysinamide (37°C, pH 4.4) [Janka 2008]; 0.0000022 mM for N-[(1S,2S)-4-(butylamino)-2-hydroxy-1-(2-methylpropyl)-4-oxobutyl]-N2-([4-[4-([4-[(6-methoxyquinolin-8-yl)amino]pentyl]carbamoyl)phenoxy]phenyl]carbonyl)isoleucinamide (37°C, pH 4.4) [Janka 2008]; 0.0000045 mM for N-[(4-[4-[(1-[[(1S,2S)-4-(butylamino)-2-hydroxy-1-(2-methylpropyl)-4-oxobutyl]carbamoyl]-2-methylbutyl)carbamoyl]phenoxy]phenyl)carbonyl]-L-leucine [Janka 2008]; 0.000019 mM for (3S,4S)-N-butyl-3-hydroxy-6-methyl-4-([N-[(naphthalen-2-yloxy)acetyl]isoleucyl]amino)heptanamide (37°C, pH 4.4) [Janka 2008]; 0.00003 mM for N-[(1R)-1-[[(1S,2S)-4-[[(1S)-5-amino-1-([4-[(6-methoxyquinolin-8-yl)amino]pentyl]carbamoyl)pentyl]amino]-1-benzyl-2-hydroxy-4-oxobutyl]carbamoyl]-2-methylpropyl]pyridine-2-carboxamide (37°C, pH 4.4) [Janka 2008]
Localisation in Plasmodium malariae: vacuole (food vacuole) [Clemente 2006]; vacuole [Janka 2008]
Crystal structure in Plasmodium malariae: hanging-drop vapor-diffusion method, crystal structure of plasmepsin 4 bound to the allophenylnorstatine-based compound KNI-764 at 3.3 A resolution. The PmPM4inhibitor complex crystallized in the ortho-rhombic space group P2(1)2(1)2, with unit-cell parameters a = 95.9 A, b = 112.6 A, c = 90.4 A, with two molecules in the asymmetric unit [Clemente 2006]; pKa calculations for PM IV complexed with the inhibitor KNI-764. Residue Asp214 is protonated, while residue Asp34 is deprotonated. In the colmplex, the hydroxyl group interacts with the OD2 oxygen atom of Asp34 through a hydrogen bond. The hydroxyl group also presents a hydrogen bond interaction with acid aspartic protonated Asp214. The amino groups of Gly78 and Ser79 residues interact with KNI-764 forming hydrogen bonds at 2.02 and 2.20 A. The hydroxyl group of Thr217 forms hydrogen bonds with the inhibitor at 2.06 A [Silva 2011]
Names used in Plasmodium malariae: plasmepsin 4 [Clemente 2006, Janka 2008]; PmPM4 [Clemente 2006, Janka 2008]; PM IV [Silva 2011]

References:
[Wyatt 2002] Wyatt, D.M.; Berry, C. Activity and inhibition of plasmepsin IV, a new aspartic proteinase from the malaria parasite, Plasmodium falciparum (2002), FEBS Lett., 513, 159-162.
[Dame 2003] Dame, J.B.; Yowell, C.A.; Omara-Opyene, L.; Carlton, J.M.; Cooper, R.A.; Li, T. Plasmepsin 4, the food vacuole aspartic proteinase found in all Plasmodium spp. Infecting man (2003), Mol. Biochem. Parasitol., 130, 1-12.
[Nezami 2003] Nezami, A.; Kimura, T.; Hidaka, K.; Kiso, A.; Liu, J.; Kiso, Y.; Goldberg, D.E.; Freire, E. High-affinity inhibition of a family of Plasmodium falciparum proteases by a designed adaptive inhibitor (2003), Biochemistry, 42, 8459-8464.
[Clemente 2006] Clemente, J.C.; Govindasamy, L.; Madabushi, A.; Fisher, S.Z.; Moose, R.E.; Yowell, C.A.; Hidaka, K.; Kimura, T.; Hayashi, Y.; Kiso, Y.; Agbandje-McKenna, M.; Dame, J.B.; Dunn, B.M.; McKenna, R. Structure of the aspartic protease plasmepsin 4 from the malarial parasite Plasmodium malariae bound to an allophenylnorstatine-based inhibitor (2006), Acta Crystallogr. Sect. D, D62, 246-252.
[Madabushi 2005] Madabushi, A.; Chakraborty, S.; Fisher, S.Z.; Clemente, J.C.; Yowell, C.; Agbandje-McKenna, M.; Dame, J.B.; Dunn, B.M.; McKenna, R. Crystallization and preliminary X-ray analysis of the aspartic protease plasmepsin 4 from the malarial parasite Plasmodium malariae (2005), Acta Crystallogr. Sect. F, 61, 228-231.
[Andrews 2006] Andrews, K.T.; Fairlie, D.P.; Madala, P.K.; Ray, J.; Wyatt, D.M.; Hilton, P.M.; Melville, L.A.; Beattie, L.; Gardiner, D.L.; Reid, R.C.; Stoermer, M.J.; Skinner-Adams, T.; Berry, C.; McCarthy, J.S. Potencies of human immunodeficiency virus protease inhibitors in vitro against Plasmodium falciparum and in vivo against murine malaria (2006), Antimicrob. Agents Chemother., 50, 639-648.
[Gutierrez-de-Teran 2006] Gutierrez-de-Teran, H.; Nervall, M.; Ersmark, K.; Liu, P.; Janka, L.K.; Dunn, B.; Hallberg, A.; Aqvist, J. Inhibitor binding to the plasmepsin IV aspartic protease from Plasmodium falciparum (2006), Biochemistry, 45, 10529-10541.
[Kim 2006] Kim, Y.M.; Lee, M.H.; Piao, T.G.; Lee, J.W.; Kim, J.H.; Lee, S.; Choi, K.M.; Jiang, J.H.; Kim, T.U.; Park, H. Prodomain processing of recombinant plasmepsin II and IV, the aspartic proteases of Plasmodium falciparum, is auto- and trans-catalytic (2006), J. Biochem., 139, 189-195.
[Liu 2005] Liu, J.; Gluzman, I.Y.; Drew, M.E.; Goldberg, D.E. The role of Plasmodium falciparum food vacuole plasmepsins (2005), J. Biol. Chem., 280, 1432-1437.
[Ersmark 2006] Ersmark, K.; Samuelsson, B.; Hallberg, A. Plasmepsins as potential targets for new antimalarial therapy (2006), Med. Res. Rev., 26, 626-666.
[Luksch 2008] Luksch, T.; Chan, N.S.; Brass, S.; Sotriffer, C.A.; Klebe, G.; Diederich, W.E. Computer-aided design and synthesis of nonpeptidic plasmepsin II and IV inhibitors (2008), ChemMedChem, 3, 1323-1336.
[Janka 2008] Janka, L.; Clemente, J.; Vaiana, N.; Sparatore, A.; Romeo, S.; Dunn, B.M. Targeting the plasmepsin 4 orthologs of Plasmodium sp. with "double drug" inhibitors (2008), Protein Pept. Lett., 15, 868-873.
[Luksch 2010] Luksch, T.; Blum, A.; Klee, N.; Diederich, W.E.; Sotriffer, C.A.; Klebe, G. Pyrrolidine derivatives as plasmepsin inhibitors: binding mode analysis assisted by molecular dynamics simulations of a highly flexible protein (2010), ChemMedChem, 5, 443-454.
[Marcoux 2010] Marcoux, J.; Thierry, E.; Vives, C.; Signor, L.; Fieschi, F.; Forest, E. Investigating alternative acidic proteases for H/D exchange coupled to mass spectrometry: plasmepsin 2 but not plasmepsin 4 is active under quenching conditions (2010), J. Am. Soc. Mass Spectrom., 21, 76-79.
[Silva 2011] Silva, N.; Lameira, J.; Alves, C. A quantum mechanical/molecular mechanical study of the aspartic protease plasmepsin IV complexed with allophenylnorstatine-based inhibitor (2011), Chem. Phys. Lett., 509, 169-174.
[Recacha 2016] Recacha, R.; Jaudzems, K.; Akopjana, I.; Jirgensons, A.; Tars, K. Crystal structure of Plasmodium falciparum proplasmepsin IV the plasticity of proplasmepsins (2016), Acta Crystallogr. Sect. F, 72, 659-666 .
[Mishra 2018] Mishra, V.; Rathore, I.; Arekar, A.; Sthanam, L.K.; Xiao, H.; Kiso, Y.; Sen, S.; Patankar, S.; Gustchina, A.; Hidaka, K.; Wlodawer, A.; Yada, R.Y.; Bhaumik, P. Deciphering the mechanism of potent peptidomimetic inhibitors targeting plasmepsins - biochemical and structural insights (2018), FEBS J., 285, 3077-3096 .
[Huizing 2015] Huizing, A.P.; Mondal, M.; Hirsch, A.K. Fighting malaria structureguided discovery of nonpeptidomimetic plasmepsin inhibitors (2015), J. Med. Chem., 58, 5151-5163 .
[Singh 2015] Singh, A.K.; Rathore, S.; Tang, Y.; Goldfarb, N.E.; Dunn, B.M.; Rajendran, V.; Ghosh, P.C.; Singh, N.; Latha, N.; Singh, B.K.; Rawat, M.; Rathi, B. Hydroxyethylamine based phthalimides as new class of plasmepsin hits design, synthesis and antimalarial evaluation (2015), PLoS ONE, 10, e0139347 .